# Protein lysine + S-Adenosyl-L-methionine <=> Protein N6-methyl-L-lysine + S-Adenosyl-L-homocysteine
KEGG reaction R03875

Equation:
Protein lysine + S-Adenosyl-L-methionine <=> Protein N6-methyl-L-lysine + S-Adenosyl-L-homocysteine

Compounds:
S-Adenosyl-L-methionine (C00019, C15H22N6O5S)
S-Adenosyl-L-homocysteine (C00021, C14H20N6O5S)
Protein lysine (C02188, C7H13N3O2R2)
Protein N6-methyl-L-lysine (C05544, C8H15N3O2R2)

Substrate-product pairs:
S-Adenosyl-L-methionine / S-Adenosyl-L-homocysteine (RC00003)
Protein lysine / Protein N6-methyl-L-lysine (RC00060)

Pathways:
Lysine degradation (map00310)
Metabolic pathways (map01100)

Enzymes:
[histone H3]-lysine4 N-trimethyltransferase (EC 2.1.1.354)
[histone H3]-lysine9 N-trimethyltransferase (EC 2.1.1.355)
[histone H3]-lysine27 N-trimethyltransferase (EC 2.1.1.356)
[histone H3]-lysine36 N-dimethyltransferase (EC 2.1.1.357)
[histone H3]-lysine36 N-trimethyltransferase (EC 2.1.1.359)
[histone H3]-lysine79 N-trimethyltransferase (EC 2.1.1.360)
[histone H4]-lysine20 N-methyltransferase (EC 2.1.1.361)
[histone H3]-lysine4 N-methyltransferase (EC 2.1.1.364)
[histone H3]-lysine9 N-methyltransferase (EC 2.1.1.367)
[histone H3]-lysine9 N-dimethyltransferase (EC 2.1.1.368)
[histone H3]-lysine27 N-methyltransferase (EC 2.1.1.369)
[histone H3]-lysine4 N-dimethyltransferase (EC 2.1.1.370)
[histone H3]-lysine27 N-dimethyltransferase (EC 2.1.1.371)
[histone H4]-lysine20 N-trimethyltransferase (EC 2.1.1.372)
[cytochrome c]-lysine N-methyltransferase (EC 2.1.1.59)
calmodulin-lysine N-methyltransferase (EC 2.1.1.60)

Orthologs:
[histone H3]-lysine9 N-methyltransferase (ecotropic virus integration site 1 protein) (MECOM, EVI1, K04462): human MECOM
[histone H3]-lysine4 N-trimethyltransferase ASH1L (ASH1L, K06101): human ASH1L
[histone H3]-lysine4 N-trimethyltransferase MLL1 (MLL1, K09186): human KMT2A
[histone H3]-lysine4 N-trimethyltransferase MLL2 (MLL2, ALR, K09187): human KMT2D
[histone H3]-lysine4 N-trimethyltransferase MLL3 (MLL3, K09188): human KMT2C
[histone H3]-lysine4 N-trimethyltransferase MLL5 (MLL5, K09189): human KMT2E
[histone H3]-lysine9 N-trimethyltransferase SUV39H (SUV39H, CLR4, K11419): human SUV39H1, SUV39H2
[histone H3]-lysine9 N-trimethyltransferase EHMT (EHMT, K11420): human EHMT2, EHMT1; Arabidopsis SUVH6, SUVH2, SUVH5, SUVH9, SUVH4
[histone H3]-lysine4 N-trimethyltransferase SETD1 (SETD1, SET1, K11422): human SETD1B, SETD1A; budding yeast SET1
[histone H3]-lysine36 N-trimethyltransferase (SETD2, K11423): human SETD2
[histone H3]-lysine36 N-dimethyltransferase NSD2 (WHSC1, MMSET, K11424): human NSD2
[histone H3]-lysine4 N-dimethyltransferase / [histone H3]-lysine27 N-dimethyltransferase (WHSC1L1, NSD3, K11425): human NSD3
[histone H3]-lysine4/36 N-trimethyltransferase SMYD (SMYD, K11426): human SMYD1, SMYD2, SMYD3; Arabidopsis SDG37
[histone H3]-lysine79 N-trimethyltransferase (DOT1L, DOT1, K11427): human DOT1L; budding yeast DOT1
[histone H4]-lysine20 N-methyltransferase SETD8 (SETD8, K11428): human KMT5A
[histone H3]-lysine27 N-trimethyltransferase EZH2 (EZH2, K11430): human EZH2; Arabidopsis MEA, SWN
[histone H3]-lysine4 N-methyltransferase (SETD7, K11431): human SETD7
[histone H3]-lysine9 N-trimethyltransferase PRDM2 (PRDM2, RIZ, K11432): human PRDM2
[histone H3]-lysine36 N-dimethyltransferase SETMAR (SETMAR, K11433): human SETMAR; Arabidopsis SDG20
[histone H3]-lysine4 N-trimethyltransferase MLL4 (MLL4, K14959): human KMT2B
[histone H3]-lysine36 N-dimethyltransferase NSD1 (NSD1, K15588): human NSD1
[histone H3]-lysine27 N-trimethyltransferase EZH1 (EZH1, K17451): human EZH1
[histone H3]-lysine9 N-trimethyltransferase SETDB2 (SETDB2, K18494): human SETDB2
[cytochrome c]-lysine N-methyltransferase (CTM1, K18804): budding yeast CTM1
calmodulin-lysine N-methyltransferase (CAMKMT, K18826): human CAMKMT; Arabidopsis AT4G35987
[histone H4]-lysine20 N-methyltransferase PRDM6 (PRDM6, K20795): human PRDM6
[histone H3]-lysine4 N-trimethyltransferase PRDM7/9 (PRDM7_9, K20796): human PRDM7, PRDM9
[histone H3]-lysine9 N-methyltransferase (PRDM16, K22410): human PRDM16
[histone H3]-lysine4 N-trimethyltransferase ATXR3 (ATXR3, SDG2, K22748): Arabidopsis SDG2
[histone H3]-lysine36 N-trimethyltransferase (SET2, K23700): budding yeast SET2
[histone H3]-lysine9 N-dimethyltransferase (SUVH1, K24405): Arabidopsis SUVH1
[histone H3]-lysine27 N-methyltransferase (ATXR5_6, K24406): Arabidopsis ATXR5, ATXR6
[histone H4]-lysine20 N-trimethyltransferase (SET9, K24407)

Cross-references:
RHEA: 51739
